Pathway figure: EGFR family members regulate autophagy affecting cancer cell survival and death
Paper: EGFR Family Members’ Regulation of Autophagy Is at a Crossroads of Cell Survival and Death in Cancer. Elizabeth Henson, et al. Cancers (Basel). 2017 Apr;9(4):27. PMC5406702, F3
Candidate Homo sapiens genes, from OCR of the figure and alias matching: EGFR, TSC2, TSC1, ULK1, AMBRA1, ATG14, UVRAG, ATG12, LAPTM4B

Caption: EGFR family members regulate autophagy affecting cancer cell survival and death. EGF receptor family members interact with key proteins in the autophagic pathway, leading to both cell survival and cell death dependent on the context. This includes activation of the mTOR pathway, leading to inhibition of the ULK1 complex, the binding of EGFR family members to beclin-1, and EGFR binding to LAPTM4B, releasing beclin-1 from Rubicon. The context of these interactions determines the level of autophagy, which is often dysregulated in cancer.
